multiple organisms: enzymatic reactions outside pathways, EC 4.1

Source: MetaCyc

Reactions:
- 2 emodin => hypericin + 2 H2O (EC 4.1.99.-; RXN-13546)
   enzyme: hydroxyanthraquinone oxidative coupling protein [Hypericum perforatum], encoded by Hyp-1 (Q8H1L1); activated by Mn2+
- L-threo-3-phenylserine <=> glycine + benzaldehyde (EC 4.1.2.26; PHENYLSERINE-ALDOLASE-RXN)
   enzyme: phenylserine aldolase [Escherichia coli], encoded by ltaE (b0870); cofactors: pyridoxal 5'-phosphate; activated by L-erythro-3-phenylserine; located in cytosol
- puberulonate + H2O <=> puberulate + CO2 + H+ (EC 4.1.1.60; RXN-16832)
   enzyme: puberulonate decarboxylase, gene not recorded (protein stipitatonate decarboxylase); cofactors: Zn2+
- 2-hydroxy-3-carboxy-6-oxo-hepta-2,4-dienoate + H+ => (2Z,4E)-2-hydroxy-6-oxohepta-2,4-dienoate + CO2 (EC 4.1.1.M8; RXN-18112)
   enzyme: 2-hydroxy-3-carboxy-6-oxo-hepta-2,4-dienoate decarboxylase [Pseudomonas putida], encoded by cmtD (Q51979)
- J-104303 + D-glucopyranose <=> J-109384 + H2O (EC 4.1.99.-; RXN-10860)
   enzyme: J-104303 N-glycosyl transferase [Lechevalieria aerocolonigenes], encoded by rebG (Q8KHE4)
- cinnamate + H+ => styrene + CO2 (EC 4.1.1.102; RXN-803)
   enzyme: trans cinamate decarboxylase [Saccharomyces cerevisiae], encoded by FDC1 (YDR539W); cofactors: prenylated FMNH2
- indole-3-carboxylate + H+ <=> indole + CO2 (EC 4.1.1.92; RXN-12341)
   enzyme: indole-3-carboxylate decarboxylase, gene not recorded; inhibited by N-ethylmaleimide, phenylhydrazine, o-phenanthroline
- ferulate + H+ => 4-vinylguaiacol + CO2 (EC 4.1.1.102; RXN-801)
   enzyme: ferulate decarboxylase [Saccharomyces cerevisiae], encoded by FDC1 (YDR539W); cofactors: prenylated FMNH2
- (4S)-4-hydroxy-2-oxoglutarate <=> glyoxylate + pyruvate (EC 4.1.3.42; RXN-13990)
   enzyme: 2-keto-4-hydroxyglutarate aldolase [Escherichia coli], encoded by eda (b1850); inhibited by hydroxypyruvate (competitive), glyoxylate (competitive), 4-mercuriphenylsulfonate, citrate (competitive), 3-bromopyruvate, acetaldehyde (competitive), N-ethylmaleimide, iodoacetate; located in cytosol
- feruloyl-CoA + H2O => vanillin + acetyl-CoA (EC 4.1.2.61; RXN-21004)
   enzyme: feruloyl-CoA hydratase/lyase [Sphingomonas sp. SYK6], encoded by ferB (Q8RR28), ferB2 (Q8RR26)
   enzyme: Acyltransferase Pun1 [Capsicum annuum], encoded by HCHL (T459_06020)
- D-lysine + H+ => cadaverine + CO2 (EC 4.1.1.116; RXN-20176)
   enzyme: D-lysine decarboxylase [Salmonella enterica], encoded by dokD (STM2360); cofactors: pyridoxal 5'-phosphate
- L-tryptophan + H2O => indole + pyruvate + ammonium (EC 4.1.99.1; TRYPTOPHAN-RXN)
   enzyme: tryptophanase [Escherichia coli], encoded by tnaA (b3708); cofactors: pyridoxal 5'-phosphate; activated by ammonium, K+; inhibited by Na+; located in cytosol
   enzyme: Tryptophanase [Enterobacter aerogenes], encoded by tnaA (Q59342)
   enzyme: Tryptophanase 1 [Symbiobacterium thermophilum], encoded by tna1 (STH441)
- 15-demethoxyaclacinomycin T + H+ + oxygen + a reduced unknown electron carrier => 10-decarboxymethylaclacinomycin T + CO2 + H2O + an oxidized unknown electron carrier (EC 4.1.1.-; RXN-14862)
   enzyme: 15-demethoxyaclacinomycin T decarboxylase [Streptomyces purpurascens], encoded by rdmB (Q54527); cofactors: S-adenosyl-L-methionine
- citrate => acetate + oxaloacetate (EC 4.1.3.6; CITLY-RXN)
   enzyme: citrate lyase [Klebsiella pneumoniae], encoded by citD (P02903) + citE (P17725) + citF (P45413); cofactors: 2'-(5''-phosphoribosyl)-3'-dephospho-CoA
   enzyme: citrate lyase [Escherichia coli], encoded by citD (b0617) + citF (b0615) + citE (b0616); cofactors: 2'-(5''-phosphoribosyl)-3'-dephospho-CoA; inhibited by oxaloacetate, MoO2-molybdopterin cofactor; located in cytosol
- (E)-4-coumaroyl-CoA + H2O => 4-hydroxybenzaldehyde + acetyl-CoA (EC 4.1.2.61; RXN-21006)
   enzyme: feruloyl-CoA hydratase/lyase [Rhodopseudomonas palustris], encoded by couA (Q6N8W7)
   enzyme: feruloyl-CoA hydratase/lyase [Sphingomonas sp. SYK6], encoded by ferB (Q8RR28)
- octadecanal + a reduced [NADPH-hemoprotein reductase] + oxygen => heptadecane + an oxidized [NADPH-hemoprotein reductase] + CO2 + H2O (EC 4.1.99.-; RXN-15324)
   enzyme: octadecanal decarbonylase, gene not recorded (protein aldehyde decarbonylase)
- 4-coumarate + H+ => 4-vinylphenol + CO2 (EC 4.1.1.102; RXN-802)
   enzyme: 4-coumarate decarboxylase [Saccharomyces cerevisiae], encoded by FDC1 (YDR539W); cofactors: prenylated FMNH2
- β-D-fructofuranose 6-phosphate <=> dihydroxyacetone + D-glyceraldehyde 3-phosphate (EC 4.1.2.-; RXN0-313)
   enzyme: fructose-6-phosphate aldolase [Escherichia coli], encoded by fsaA (b0825); inhibited by aldehydo-D-arabinose 5-phosphate (competitive), phosphate (competitive), glycerol (uncompetitive); located in cytosol
   enzyme: fructose-6-phosphate aldolase [Escherichia coli], encoded by fsaB (b3946); located in cytosol
- 2-hydroxy-3-carboxy-6-methoxy-hexa-2,4-dienoate + H+ => 2-hydroxy-6-methoxy-hexa-2,4-dienoate + CO2 (EC 4.1.1.M8; RXN-18113)
   enzyme: 2-hydroxy-3-carboxy-6-methoxy-hexa-2,4-dienoate decarboxylase [Pseudomonas putida], encoded by cmtD (Q51979)
- (2S)-ethylmalonyl-CoA + H+ => butanoyl-CoA + CO2 (EC 4.1.1.94; RXN-13029)
   enzyme: (S)-ethylmalonyl-coA decarboxylase [Mus musculus], encoded by Echdc1 (Q9D9V3); inhibited by ATP (competitive); located in cytosol
- 4-hydroxy-L-threonine <=> glycine + glycolaldehyde (EC 4.1.2.48; RXN0-6563)
   enzyme: 4-hydroxy-L-threonine aldolase [Escherichia coli], encoded by ltaE (b0870); cofactors: pyridoxal 5'-phosphate; located in cytosol
- 1'-carboxy-chondrochloren A + FAD + 2 H+ => chondrochloren A + CO2 + FADH2 (EC 4.1.1.M3; RXN-17063)
   enzyme: chondrochloren A decarboxylase [Chondromyces crocatus], encoded by cndG (CMC5_053350)
- (S)-methylmalonyl-CoA + H+ => propanoyl-CoA + CO2 (EC 4.1.1.94; METHYLMALONYL-COA-DECARBOXYLASE-RXN)
   enzyme: (S)-methylmalonyl-coA decarboxylase [Mus musculus], encoded by Echdc1 (Q9D9V3); located in cytosol
- (5R)-5,6-dihydro-5-(thymidin-7-yl)thymidine (in DNA) => two adjacent thymidines in DNA (EC 4.1.99.14; RXN-11051)
   enzyme: 5-thyminyl-5,6-dihydrothymine lyase [Bacillus subtilis], encoded by splB (BSU13930); activated by a [4Fe-4S] iron-sulfur cluster
   enzyme: 5-thyminyl-5,6-dihydrothymine lyase [Clostridium acetobutylicum], encoded by splB (Q97F53); cofactors: a [4Fe-4S] iron-sulfur cluster
- DL-allothreonine => acetaldehyde + glycine (EC 4.1.2.-; RXN0-5234)
   enzyme: allothreonine acetaldehyde-lyase (glycine-forming) [Escherichia coli], encoded by glyA (b2551); cofactors: pyridoxal 5'-phosphate; located in cytosol
- a pyrrole + hydrogencarbonate => pyrrole-2-carboxylate + H2O (EC 4.1.1.93; RXN-12342)
   enzyme: pyrrole 2-carboxylase, gene not recorded (protein pyrrole-2-carboxylate decarboxylase monomer)
- D-threo-7,8-dihydroneopterin => glycolaldehyde + 6-(hydroxymethyl)-7,8-dihydropterin (EC 4.1.2.25; RXN-10857)
   enzyme: 7,8-dihydromonapterin aldolase, gene not recorded (protein dihydroneopterin aldolase)
   enzyme: dihydroneopterin aldolase [Arabidopsis thaliana], encoded by FOLB1; located in cytosol
- 1-heptanal + H2O <=> hexane + formate + H+ (EC 4.1.99.-; RXN-13286)
   enzyme: heptanal decarbonylase [Nostoc punctiforme], encoded by Npun_R1711; cofactors: binuclear non-heme iron cluster
- (3R)-citramalyl-CoA <=> pyruvate + acetyl-CoA (EC 4.1.3.46; RXN-13231)
   enzyme: (R)-citramalyl-CoA lyase, gene not recorded (protein R-citramalyl-CoA lyase subunit); activated by Mn2+ (allosteric), dithioerythritol (allosteric); inhibited by Zn2+, iodoacetamide
   enzyme: (R)-citramalyl-CoA lyase [Chloroflexus aurantiacus], encoded by ccl
- a long-chain fatty acid + hν + H+ => a long-chain alkane + CO2 (EC 4.1.1.106; RXN-19209)
   enzyme: fatty acid photodecarboxylase [Chlorella variabilis], encoded by FAP (CHLNCDRAFT_28598)
- (3R)-3-hydroxy-D-aspartate <=> glycine + glyoxylate (EC 4.1.3.41; RXN-11768)
   enzyme: D-threo-3-hydroxyaspartate aldolase [Paracoccus denitrificans], encoded by dhaa (Q8GRC8); cofactors: pyridoxal 5'-phosphate, Mn2+
- an aliphatic (S)-hydroxynitrile <=> hydrogen cyanide + an aliphatic aldehyde or ketone (EC 4.1.2.47; RXN-11731)
   enzyme: aliphatic (S)-hydroxynitrile lyase [Manihot esculenta], encoded by HNL (P52705)
- uroporphyrinogen-I + 4 H+ => coproporphyrinogen I + 4 CO2 (EC 4.1.1.37; RXN-10642)
   enzyme: uroporphyrinogen-I decarboxylase [Mus musculus], encoded by Urod (P70697)
   enzyme: uroporphyrinogen I decarboxylase [Bacillus subtilis], encoded by hemE (BSU10120); located in cytosol
   enzyme: uroporphyrinogen decarboxylase [Homo sapiens], encoded by UROD (P06132)
- phenylacetate + H+ => toluene + CO2 (EC 4.1.1.119; RXN-20391)
   enzyme: phenylacetate decarboxylase [Acidobacteriota bacterium], encoded by phdB (A0A2P6WDZ5)
- L-allo-threonine <=> glycine + acetaldehyde (EC 4.1.2.48, 4.1.2.49; LTAA-RXN)
   enzyme: L-allo-threonine aldolase [Escherichia coli], encoded by ltaE (b0870); cofactors: pyridoxal 5'-phosphate; located in cytosol
   enzyme: L-allo-threonine aldolase [Saccharomyces cerevisiae], encoded by GLY1 (YEL046C); cofactors: pyridoxal 5'-phosphate
   enzyme: L-allo-threonine aldolase [Aeromonas jandaei], encoded by ltaA (O07051); cofactors: pyridoxal 5'-phosphate; inhibited by Ag+, Fe3+, Fe2+, p-chloromercuribenzoate, Al3+, Zn2+, hydroxylamine, phenylhydrazine, Cd2+, 5,5'-dithio-bis-2-nitrobenzoate, Hg2+
- 1'-carboxy-chondrochloren B + FAD + 2 H+ => chondrochloren B + CO2 + FADH2 (EC 4.1.1.M3; RXN-17064)
   enzyme: chondrochloren B decarboxylase [Chondromyces crocatus], encoded by cndG (CMC5_053350)
- a (6-4) photoproduct (in DNA) + hν => two adjacent pyrimidine nucleosides in DNA (EC 4.1.99.13; RXN-10771)
   enzyme: (6-4)DNA photolyase [Arabidopsis thaliana], encoded by UVR3 (At3g15620); cofactors: FAD
- protocatechuate + H+ => catechol + CO2 (EC 4.1.1.63; PROTOCATECHUATE-DECARBOXYLASE-RXN)
   enzyme: protocatechuate decarboxylase [Lactiplantibacillus plantarum WCFS1], encoded by lpdD (lp_0272) + lpdB (lp_0271) + lpdC (lp_2945)
   enzyme: protocatechuate decarboxylase [Klebsiella pneumoniae], encoded by aroY (A0A2D3CTD8), kpdB (Q462H4)
- (3S)-3-hydroxy-D-aspartate <=> glycine + glyoxylate (EC 4.1.3.41; 3-HYDROXYASPARTATE-ALDOLASE-RXN)
   enzyme: D-erythro-3-hydroxyaspartate aldolase [Paracoccus denitrificans], encoded by dhaa (Q8GRC8); cofactors: Mn2+, pyridoxal 5'-phosphate
- pyrrole-2-carboxylate + H+ => a pyrrole + CO2 (EC 4.1.1.93; RXN-12388)
   enzyme: pyrrole-2-carboxylate decarboxylase, gene not recorded (protein pyrrole-2-carboxylate decarboxylase monomer)
- malonate + H+ => acetate + CO2 (EC 4.1.1.88; RXN-19735)
   enzyme: malonate decarboxylase [Klebsiella pneumoniae], encoded by mdcH (O32717) + mdcA (O32711) + mdcE (O32714) + mdcD (O32713) + mdcC (O32712); cofactors: 2'-(5''-phosphoribosyl)-3'-dephospho-CoA
- a 2-oxo carboxylate + H+ => an aldehyde + CO2 (EC 4.1.1.1; PYRUVATE-DECARBOXYLASE-RXN)
   enzyme: 2-oxo carboxylate decarboxylase [Zymomonas mobilis], encoded by pdc (ZMO1360); cofactors: Mg2+, thiamine diphosphate
   enzyme: 2-oxo carboxylate decarboxylase [Saccharomyces cerevisiae], encoded by PDC5 (YLR134W)
   enzyme: 2-oxo-acid carboxy-lyase [Saccharomyces cerevisiae], encoded by PDC1 (YLR044C), PDC6 (YGR087C)
- 15-demethoxy-aclacinomycin A + H+ + oxygen + a reduced unknown electron carrier => 10-decarboxymethyl, 10-hydroxyaclacinomycin A + CO2 + H2O + an oxidized unknown electron carrier (EC 4.1.1.-; RXN-14864)
   enzyme: 15-demethoxyaclacinomycin A decarboxylase [Streptomyces purpurascens], encoded by rdmB (Q54527); cofactors: S-adenosyl-L-methionine
- L-valine + H+ => 2-methylpropan-1-amine + CO2 (EC 4.1.1.14; VALINE-DECARBOXYLASE-RXN)
   enzyme: valine decarboxylase, gene not recorded; cofactors: pyridoxal 5'-phosphate; inhibited by 2-methylpropan-1-amine (competitive), isovalerate (competitive)
- an aromatic (S)-hydroxynitrile <=> hydrogen cyanide + an aromatic aldehyde (EC 4.1.2.47; RXN-11732)
   enzyme: aromatic (S)-hydroxynitrile lyase [Manihot esculenta], encoded by HNL (P52705)
- D-ornithine + H+ => putrescine + CO2 (EC 4.1.1.116; RXN-20175)
   enzyme: D-ornithine decarboxylase [Salmonella enterica], encoded by dokD (STM2360); cofactors: pyridoxal 5'-phosphate
- (R)-4-hydroxy-4-methyl-2-oxoglutarate <=> 2 pyruvate (EC 4.1.3.17; RXN-12074)
   enzyme: 4-hydroxy-4-methyl-2-oxoglutarate aldolase [Pseudomonas putida], encoded by galC (PP_2514); cofactors: Mg2+
   enzyme: 4-hydroxy-4-methyl-2-oxoglutarate aldolase [Comamonas testosteroni], encoded by pmdF (Q93PS8)
- a dimer of adjacent thymidines in DNA + hν => two adjacent thymidines in DNA (EC 4.1.99.3; RXN-19245)
   enzyme: deoxyribodipyrimidine photolyase [Escherichia coli], encoded by phr (b0708); cofactors: FADH, a 5,10-methenyltetrahydrofolate; located in cytosol
- a dimer of adjacent 2'-deoxycytidines in DNA + hν => two adjacent 2'-deoxycytidines in DNA (EC 4.1.99.3; RXN-19242)
   enzyme: deoxyribodipyrimidine photolyase [Escherichia coli], encoded by phr (b0708); located in cytosol
- an intrastrand non-adjacent cyclobutane thymidine dimer in DNA + hν => a DNA with nonadjacent thymidines (EC 4.1.99.3; RXN-20897)
   enzyme: deoxyribodipyrimidine photolyase [Escherichia coli], encoded by phr (b0708); located in cytosol
- N-acetylneuraminate <=> N-acetyl-D-mannosamine + pyruvate (EC 4.1.3.3; ACNEULY-RXN)
   enzyme: N-acetylneuraminate lyase [Bacteroides fragilis], encoded by nanL (Q5LEN8)
   enzyme: N-acetylneuraminate lyase [Clostridium perfringens], encoded by nanA (CPE0185)
   enzyme: N-acetylneuraminate lyase [Streptococcus sanguinis], encoded by SSA_0078 (A3CK37)
   enzyme: N-acetylneuraminate lyase [Escherichia coli], encoded by nanA (b3225); inhibited by p-chloromercuribenzoate, DL-glyceraldehyde (competitive), Cu2+, Fe2+, 4-oxo-N-acetylneuraminate (competitive), hydroxypyruvate (irreversible), pyruvate (competitive), diethylpyrocarbonate, dihydroxyacetone (competitive), N-bromosuccinimide; located in cytosol
- N-acetyl-β-neuraminate => N-acetyl-β-D-mannosamine + pyruvate (EC 4.1.3.3; RXN-15313)
   enzyme: N-acetyl-β-neuraminate lyase [Escherichia coli], encoded by nanA (b3225); inhibited by Cu2+, hydroxypyruvate (irreversible), p-chloromercuribenzoate, N-bromosuccinimide, diethylpyrocarbonate, dihydroxyacetone (competitive), DL-glyceraldehyde (competitive), Fe2+, pyruvate (competitive), 4-oxo-N-acetylneuraminate (competitive); located in cytosol
